Text mining of the figure suggests these Homo sapiens genes: SNHG16, ZEB1, BCL9, FGF19, E2F5, MIR100HG, DKK1, ZNRF3, RNF4, APC2

Caption: Mutual regulatory mechanisms among lncRNAs and miRNAs. (A) Pi starvation induces lncRNA IPS1, Pi-deficiency-induced long-noncoding RNA1 (PILNCR1), and PDIL1 levels in Arabidopsis, maize, and Medicago truncatula, respectively, and these lncRNAs sequester miR399 and block its function in cleavage of PHO2 transcripts. (B) LncRNA small nucleolar RNA host gene 16 (SNHG16) acts as a sponge for many miRNAs (such as miR-98, miR-216-5p, miR-302a-3p, miR-497, miR-140-5p, miR-1301, miR-218-5p, miR-195, and miR-135a), thus regulating gene expression involved in multiple human cancers. (C) lncRNA ATB, MALAT1, and SNHG16 function as miR195 sponges regulating target gene expression. (D) lncRNA MIR100HG has miR-100 and miR-125b precursor sequences that can produce miR-100 and miR-125b. miR-100 and miR-125b coordinately downregulate five negative regulatory factors (DKK1, DKK3, ZNRF3, RNF43, and APC2) in canonical Wnt/β-catenin signaling, thus increasing Wnt signaling and cetuximab resistance. GATA6 inhibits lncRNA MIR100HG expression, whereas miR-125b targets GATA6 and relieves this repression. (E) MuLnc1 is cleaved by mul-miR3954 and produces the secondary siRNA si161579, which targets and silences calmodulin-like protein gene CML27 (MuCML27) expression. The regulatory network of mul-miR3954-MuLnc1-si161579-MuCML27 is involved in the mulberry response to environmental stress. (F) miR3954 directly cleaves two lncRNAs (Cs1 g09600 and Cs1 g09635) and produces phasiRNA, which targets several NAC homologous genes including Cs7 g22460 (NAC); Cs7 g22460 is also a miR3954 target gene. The miR3954-lncRNA-phasiRNA-NAC pathway regulates early flowering in citrus. PGMS and TGMS: photoperiod- and thermo-sensitive genic male sterility; ‘→’ indicates facilitation and activation, ‘⟞’ indicates repression.
Paper: Mechanisms and Functions of Long Non-Coding RNAs at Multiple Regulatory Levels. Xiaopei Zhang, et al. Int J Mol Sci. 2019 Nov;20(22):5573. PMC6888083, F6
Pathway figure: Mutual regulatory mechanisms among lncRNAs and miRNAs
